Vitamin D metabolism and pathway
Source: PANTHER, through Pathway Commons. Organism: Homo sapiens.
Genes (5): CYP27B1, F13B, RARA, RXRA, VDR
Small molecules (2): calciol; previtamin D3
Pathway Commons derived these pairs by rule from the database's reactions. Any PMIDs belong to those reactions, and may not test the pair.

Binary relations derived from the pathway's reactions:
calciol is consumed under control of CYP27B1.
previtamin D3 is used to produce calciol [PMID 8392061].
Found in complexes with one another: F13B, VDR.
Found in complexes with one another: RARA, VDR.
Found in complexes with one another: RXRA, VDR [PMID 8164684, 14681455, 15225774, 20171278, 22179700, 24466413 and 1 more].